A biochemical reaction

Equation:
D-Gluconic acid + NADP+ <=> 5-Dehydro-D-gluconate + NADPH + H+

Compounds:
- NADPH (C00005, C21H30N7O17P3)
- NADP+ (C00006, C21H29N7O17P3)
- H+ (C00080, H)
- D-Gluconic acid (C00257, C6H12O7)
- 5-Dehydro-D-gluconate (C01062, C6H10O7)

Substrate-product pairs:
- NADPH / NADP+ (RC00001)
- D-Gluconic acid / 5-Dehydro-D-gluconate (RC00089)

This reaction is D-gluconate:NADP+ 5-oxidoreductase.
KEGG reaction R01740

Enzymes:
- gluconate 5-dehydrogenase (EC 1.1.1.69)

Comment:
- NAD+ (see R01738)

Cross-references:
- RHEA: 23939
